TPP regulon
Pseudomonas fluorescens Pf-5, RegPrecise 3

Biological process: Thiamine biosynthesis
Effector: Thiamine pyrophosphate
Regulator family: RF00059
Regulog: TPP - Pseudomonadaceae
Regulator type: RNA regulatory element
Size: 2 genes in 1 operons
Method: comparative genomics reconstruction; positions are relative to the first gene's start codon

Regulated operons:
Operon thiC-cytX
  Element: GGTTCTTGTCGGGGT... at -267 (score 86.4)
  thiC (PFL_0538): Thiamin biosynthesis protein ThiC
  cytX (PFL_0539): Predicted hydroxymethylpyrimidine transporter CytX
